microRNA: hsa-miR-3178
Species: Mus musculus
Database: miRTarBase
Content: experimentally tested microRNA to target interactions; genes are those of the organism named

Weak evidence from HITS-CLIP聽, PMID 24038734 (1):
- Vav3 (vav guanine nucleotide exchange factor 3)
